MNXR146529: thioredoxin-disulfide reductase (NADPH)

Reaction: H(+) (MNXM1) + Glutaredoxin (oxidized) (MNXM729075) + NADPH (MNXM738702) = NADP(+) (MNXM5) + Glutaredoxin (reduced) (MNXM741333)
Mass and charge balanced.
Compounds:
- H(+) (MNXM1; mnx:PROTON), H, charge 1, SMILES [H+]
- Glutaredoxin (oxidized) (MNXM729075; biggM:grxox), C6H7NO2S2*2, charge 0, SMILES [*]C(=O)C1CSSCC([*])C(=O)N1
- NADPH (MNXM738702; chebi:57783), C21H26N7O17P3, charge -4, SMILES NC(=O)C1=CN([C@@H]2O[C@H](COP(=O)([O-])OP(=O)([O-])OC[C@H]3O[C@@H](N4C=NC5=C4N=CN=C5N)[C@H](OP(=O)([O-])[O-])[C@@H]3O)[C@@H](O)[C@H]2O)C=CC1
- NADP(+) (MNXM5; chebi:58349), C21H25N7O17P3, charge -3, SMILES NC(=O)C1=CC=C[N+]([C@@H]2O[C@H](COP(=O)([O-])OP(=O)([O-])OC[C@H]3O[C@@H](N4C=NC5=C4N=CN=C5N)[C@H](OP(=O)([O-])[O-])[C@@H]3O)[C@@H](O)[C@H]2O)=C1
- Glutaredoxin (reduced) (MNXM741333; biggM:grxrd), C6H9NO2S2*2, charge 0, SMILES [*]C(=O)C(CS)NC(=O)C([*])CS
EC numbers: 1.8.1.9 (thioredoxin-disulfide reductase (NADPH))

The same reaction in each source database:
- SABIO-RK 489: NADP+ + Reduced thioredoxin = H+ + NADPH + Oxidized thioredoxin
